COQ8 (SGD:S000003087)
Organism: Saccharomyces cerevisiae S288C
Type: Gene Ontology causal activity model

Annotated activities:
- COQ8 has ATP hydrolysis activity [direct assay, mutant phenotype: PMID 27499294]
- COQ8 has cardiolipin binding; occurs in membrane; part of ubiquinone biosynthetic process [direct assay, mutant phenotype: PMID 29198567]
- COQ8 has lipid binding [direct assay, mutant phenotype: PMID 27499294]
- COQ8 acts in ubiquinone biosynthetic process [mutant phenotype: PMID 11279158, PMID 25498144]
- COQ8 has protein kinase activity [mutant phenotype: PMID 22593570]
Other statements:
- COQ8 (located in mitochondrial matrix) [direct assay: PMID 18801050]
- COQ8 (located in mitochondrion) [direct assay: PMID 11279158]
- COQ8 (located in mitochondrion) [high throughput direct assay: PMID 14576278]
- COQ8 (located in mitochondrion) [high throughput direct assay: PMID 16823961]
- COQ8 (located in mitochondrion) [high throughput direct assay: PMID 24769239]